Organism: Homo sapiens
Source: HGNC, functional category of intercellular communication
Parent category: cell adhesion

Members (4):
LSAMP, NEGR1, NTM, OPCML

Category: iglon